A KEGG ortholog group

[Functional classification]
- KEGG Orthology (KO) > Brite Hierarchies > Protein families: genetic information processing > Translation factors
- Translation factors > Eukaryotic type > Initiation factors > eIF-3

The ortholog described above: translation initiation factor 3 subunit D
KEGG ortholog K03251
Symbol: EIF3D

[Genes in model organisms]
- Homo sapiens (human): EIF3D
- Mus musculus (house mouse): Eif3d
- Drosophila melanogaster (fruit fly): eIF3d1, eIF3d2
- Caenorhabditis elegans (nematode): eif-3.D
- Arabidopsis thaliana (thale cress): AT4G20980, AT5G44320
- Rattus norvegicus (rat): Eif3d
- Danio rerio (zebrafish): eif3d
- Schizosaccharomyces pombe (fission yeast): moe1
- Oryza sativa japonica (Japanese rice): 4339634

[Cross-references]
- GO: 0003743

[References]
- Villa N et al. Human eukaryotic initiation factor 4G (eIF4G) protein binds to eIF3c, -d, and -e to promote mRNA recruitment to the ribosome. J Biol Chem 288:32932-40 (2013) doi:10.1074/jbc.M113.517011
